Gold
organism not stated, Comparative Toxicogenomics Database, MeSH D006046

Interactions in context:
- ATP7B protein alternative form binds to Gold (PMID 10830865)

Effects on cell and tissue processes:
- Gold analog results in increased apoptotic process, in Cell Line (PMID 23811345)
- Gold analog results in decreased cell population proliferation, in Cell Line (PMID 23811345)
- Gold analog results in increased negative regulation of mitotic cell cycle, in Cell Line (PMID 23811345)
